Pathway: adenosylcobalamin biosynthesis
Organism: Prochlorococcus marinus (strain NATL2A)

Class: Cofactor biosynthesis

Member: Cobyric acid synthase, gene cobQ (PMN2A_0771), UniProt Q46JR6
  Function: Catalyzes amidations at positions B, D, E, and G on adenosylcobyrinic A,C-diamide. NH(2) groups are provided by glutamine, and one molecule of ATP is hydrogenolyzed for each amidation.
  Evidence for the pathway: by sequence model

Sub-pathway: cob(II)yrinate a,c-diamide from sirohydrochlorin (anaerobic route)
Step 6 of 10: Cobalt-precorrin-5B C(1)-methyltransferase, gene cbiD (PMN2A_1362), UniProt Q46I27, EC 2.1.1.195
  Co-precorrin-5B + S-adenosyl-L-methionine = Co-precorrin-6A + S-adenosyl-L-homocysteine [RHEA:26285]
  Function: Catalyzes the methylation of C-1 in cobalt-precorrin-5B to form cobalt-precorrin-6A.
  Evidence for the pathway: by sequence model
